mir9-5 (ZFIN:ZDB-MIRNAG-070720-2)
Organism: Danio rerio
Type: Gene Ontology causal activity model

Annotated activities:
- mir9-5 acts causally upstream of or within head development [mutant phenotype: PMID 23800254]
- mir9-5 acts causally upstream of or within response to ethanol [direct assay: PMID 23800254]